Calcium Chloride
Oryctolagus cuniculus, Comparative Toxicogenomics Database, MeSH D002122

Effects on cell and tissue processes:
- Calcium Chloride results in decreased manganese ion transmembrane transport, in Reticulocytes, Cells, Cultured (PMID 8735697)
- Calcium Chloride results in decreased manganese ion transmembrane transport, in Erythrocytes, Cells, Cultured (PMID 8735697)
